Relations of Homo sapiens MXD1 in Comparative Toxicogenomics Database, through Pathway Commons
This database curates links between chemicals and genes. Its gene-to-gene pairs are inferred by rule, often only because both genes are linked to the same chemical, so the cited papers may not show a direct effect.

MXD1 has its expression controlled by ESR2; NOG [PMID 27188386].
MXD1 has its state changed by ABCB1 [PMID 20595473, 26078298]; AQP7 [PMID 11972053, 32406909]; AQP9 [PMID 11972053, 19341753, 32406909]; AS3MT [PMID 28537708, 32406909]; CTSL [PMID 23968587, 32406909]; FBXW7 [PMID 23112173]; GSTO1 [PMID 16930657, 32406909]; PNP [PMID 12928150, 19248796, 32406909]; SLCO1B1 [PMID 16479312, 32406909].
MXD1 is affected by (-)-demecolcine [PMID 23649840]; 1-fluoro-2,4-dinitrobenzene [PMID 21362464]; 15-acetyldeoxynivalenol [PMID 23792671]; 17beta-estradiol [PMID 20404318, 31614463]; 2,2',4,4'-Tetrabromodiphenyl ether [PMID 19095052, 31173147]; 2,2',5,5'-tetrachlorobiphenyl [PMID 21703328]; 2,3,7,8-tetrachlorodibenzodioxine [PMID 11007951, 17101203, 32109520, 33387578]; 2-palmitoylglycerol [PMID 37199045]; Arsenic Trioxide [PMID 25258189, 26705709]; Copper [PMID 16391388, 19747488, 20971185]; Licochalcone B [PMID 33647349]; N(alpha)-methyl-L-tryptophan [PMID 31054353]; Rosiglitazone [PMID 20847119]; S-(1,2-dichlorovinyl)-L-cysteine [PMID 35811015]; Selamectin [PMID 26078298]; Silver [PMID 26014281]; Vincristine [PMID 23649840]; Zinc deficiency [PMID 18593933]; acrolein [PMID 32699268]; acrylamide [PMID 32763439]; aflatoxin B1 [PMID 27153756]; all-trans-retinoic acid [PMID 15770638, 33167477]; alpha phellandrene [PMID 25075043]; alpha-pinene [PMID 32699268]; amiodarone [PMID 19774075].
MXD1 is affected by aristolochic acid A [PMID 33212167]; arsenite(3-) [PMID 32406909]; azathioprine [PMID 22623647]; benzene [PMID 20359517]; benzo[a]pyrene [PMID 20064835, 26238291]; benzoates [PMID 29472718]; bisphenol A [PMID 21786754, 25181051, 30903817]; cadmium atom [PMID 21120746, 35301059]; cadmium sulfate [PMID 21783983]; calcitriol [PMID 16002434]; carbamazepine [PMID 24752500]; cobalt dichloride [PMID 19320972]; copper(II) sulfate [PMID 19549813]; crocidolite asbestos [PMID 18687144]; crotonaldehyde [PMID 20471460]; curcumin [PMID 15713895]; cycloheximide [PMID 11007951]; cyclosporin A [PMID 20106945, 25562108, 27989131]; diazinon [PMID 22964155]; dichloromethane [PMID 20359517]; diclofenac [PMID 24752500]; dorsomorphin [PMID 27188386]; entinostat [PMID 26272509, 27188386]; ethanol [PMID 23378141]; ethyl methanesulfonate [PMID 23649840].
MXD1 is affected by ethylbenzene [PMID 20359517]; eugenol [PMID 20713136]; folic acid [PMID 23378141, 24657277]; formaldehyde [PMID 23416264, 23649840]; genistein [PMID 26865667]; geraniol [PMID 27683099]; ibuprofen [PMID 17070997]; iron dichloride [PMID 35984750]; ivermectin [PMID 26078298]; leflunomide [PMID 28988120]; lipopolysaccharide [PMID 21362464, 35811015]; menadione [PMID 20044591]; methotrexate [PMID 21678067, 24657277]; methyl methanesulfonate [PMID 23649840]; methylmercury chloride [PMID 28001369]; naphthoquinone [PMID 23811387]; o-xylene [PMID 20359517]; ozone [PMID 32699268]; p-chloromercuribenzoic acid [PMID 27188386]; paracetamol [PMID 11752693, 21420995, 29067470, 33387578]; perfluorononanoic acid [PMID 32588087]; phenylmercury acetate [PMID 26272509, 27188386]; pioglitazone [PMID 20847119]; quercetin [PMID 21632981]; silicon dioxide [PMID 34973136].
MXD1 is affected by sodium arsenite [PMID 12377979, 12760830, 29361514]; sodium dodecyl sulfate [PMID 20713136]; sulforaphane [PMID 26833863]; tert-butyl hydroperoxide [PMID 20847119]; thimerosal [PMID 16870260]; toluene [PMID 20359517]; trichloroethene [PMID 20359517, 33387578]; tris(2-butoxyethyl) phosphate [PMID 29024780]; troglitazone [PMID 20847119]; urethane [PMID 28818685]; valproic acid [PMID 23179753, 29154799]; volatile organic compound [PMID 32699268]; vorinostat [PMID 27188386].
MXD1 is in a complex with CDC25A; G3BP1; SIN3A [PMID 9150134]; VDR.